Cytochrome b (UniProt Q3S234, BMDBP01427)

Organism: Bos taurus
Type: enzyme
General function: Energy production and conversion
Specific function: Component of the ubiquinol-cytochrome c reductase complex (complex III or cytochrome b-c1 complex) that is part of the mitochondrial respiratory chain. The b-c1 complex mediates electron transfer from ubiquinol to cytochrome c. Contributes to the generation of a proton gradient across the mitochondrial membrane that is then used for ATP synthesis.

Associated metabolites
Heme